Pathway figure: Schematic diagram illustrating a role of PI3K, Rho, and ROCK pathways in hypoxia-induced ATP release and ATP-mediated angiogenic effects in VVEC
Paper: PI3K, Rho, and ROCK play a key role in hypoxia-induced ATP release and ATP-stimulated angiogenic responses in pulmonary artery vasa vasorum endothelial cells. Heather N. Woodward, et al. Am J Physiol Lung Cell Mol Physiol. 2009 Nov;297(5):L954-L964. PMC2777489, F8
Possible Homo sapiens genes, matched automatically to the figure's text: ROCK1, TUBE1, RHOA, ROCK2, RHOD

Caption: Schematic diagram illustrating a role of PI3K, Rho, and ROCK pathways in hypoxia-induced ATP release and ATP-mediated angiogenic effects in VVEC. Activation of PI3K/Rho/ROCK pathway in response to hypoxia results in regulated ATP release from VVEC. In turn, extracellular ATP triggers/initiates P2 receptor-dependent activation of PI3K/Rho/ROCK pathway, leading to angiogenic responses in VVEC such as proliferation, migration, and tube formation.
